Drug: Clofibrate (JP18/USP/INN)
KEGG drug D00279
Also called: Atromid-S (TN)

Properties:
- Formula: C12H15ClO3
- Exact mass: 242.0710
- Mol weight: 242.70

Efficacy:
- Antihyperlipidemic, Triglyceride synthesis inhibitor, Peroxisome proliferator-activated receptor (PPAR) alpha agonist

Targets:
- NR1C1 (PPARA)

Pathways of the targets:
- PPAR signaling pathway (hsa03320)
- Adipocytokine signaling pathway (hsa04920)

Class:
- Hypolipidemic agent
- DG01946  Hypolipidemic agent
- DG01733  PPAR alpha agonist
- DG01547  Fibrate

Classification:
- Anatomical Therapeutic Chemical (ATC) classification > C CARDIOVASCULAR SYSTEM > C10 LIPID MODIFYING AGENTS > C10A LIPID MODIFYING AGENTS, PLAIN > C10AB Fibrates > C10AB01 Clofibrate
- Therapeutic category of drugs in Japan > 2  Agents affecting individual organs > 21  Cardiovascular agents > 218  Hyperlipidemia agents > 2183  Clofibrates
- Drug groups > Hypolipidemic agent > DG01946  Hypolipidemic agent > DG01733  PPAR alpha agonist > DG01547  Fibrate > DG00358  Clofibrate
- Drug classes > Cardiovascular agent > DG01946  Hypolipidemic agent
- Target-based classification of drugs > Nuclear receptors > Thyroid hormone like receptors > Peroxisome proliferator-activated receptor (PPAR) > NR1C1 (PPARA)
- Drugs listed in the Japanese Pharmacopoeia > Chemicals

Comment:
- Clofibrate derivative
- Same as: C06916
- Therapeutic category: 2183
- ATC code: C10AB01
- Chemical structure group: DG00358
- Product (DG00358): D00279<JP>

Cross-references:
- CAS: 637-07-0
- PubChem: 7847345
- ChEBI: 3750
- LigandBox: D00279
- NIKKAJI: J3.314F
